Sucrose metabolism in Oryza sativa subsp. japonica (Rice)

Class: Glycan biosynthesis

Member: Sucrose transport protein SUT1, gene SUT1 (Os03g0170900), UniProt Q10R54
  Location: Cell membrane; Multi-pass membrane protein
  Function: Responsible for the transport of sucrose into the cell, with the concomitant uptake of protons (symport system). Can also transport other glucosides such as maltose, salicin, helicin, and alpha-phenylglucoside. Probably required for apoplastic phloem sucrose loading in source tissues (e.g. leaves) in order to transport it to sink tissues (e.g. roots, flowers). Probably not involved in transport of sugars across the symplastic discontinuity between the endosperm and the embryo. Essential for normal pollen germination, but not for pollen maturation or starch accumulation in pollen.
Member: Sucrose transport protein SUT2, gene SUT2 (Os12g0641400), UniProt Q0ILJ3
  Location: Cell membrane; Multi-pass membrane protein
  Function: Responsible for the transport of sucrose into the cell, with the concomitant uptake of protons (symport system). May also transport other glucosides (By similarity).
Member: Sucrose transport protein SUT3, gene SUT3 (Os10g0404500), UniProt Q948L0
  Location: Cell membrane; Multi-pass membrane protein
  Function: Responsible for the transport of sucrose into the cell, with the concomitant uptake of protons (symport system). May also transport other glucosides (By similarity).
Member: Sucrose transport protein SUT4, gene SUT4 (Os02g0827200), UniProt Q6YK44
  Location: Cell membrane; Multi-pass membrane protein
  Function: Responsible for the transport of sucrose into the cell, with the concomitant uptake of protons (symport system). May also transport other glucosides (By similarity).
Member: Sucrose transport protein SUT5, gene SUT5 (Os02g0576600), UniProt Q69JW3
  Location: Cell membrane; Multi-pass membrane protein
  Function: Responsible for the transport of sucrose into the cell, with the concomitant uptake of protons (symport system). Can also transport other glucosides such as maltose, arbutin, salicin, helicin, alpha-phenylglucoside and beta-phenylglucoside.
